Cofactor and Prosthetic Group Biosynthesis in Escherichia coli LF82 (part 2 of 2)
Subsystem of iLF82_1304, a genome-scale metabolic model of Escherichia coli LF82. It holds 228 reactions and 180 genes.

113. O-Phospho-4-hydroxy-L-threonine:2-oxoglutarate aminotransferase, EC 2.6.1.52
   L-Glutamate + 2-Oxo-3-hydroxy-4-phosphobutanoate <-> 2-Oxoglutarate + O-Phospho-4-hydroxy-L-threonine  (cytosol)
   Genes: serC [LF82_2117]
   Rhea 16576, 16575; KEGG R05085; MetaNetX MNXR102169

114. 2-succinyl-5-enolpyruvyl-6-hydroxy-3-cyclohexene-1-carboxylate synthase, EC 2.2.1.9
   2-Oxoglutarate + H+ + Isochorismate -> 2-succinyl-5-enolpyruvyl-6-hydroxy-3-cyclohexene-1-carboxylate + CO2  (cytosol)
   Genes: menD [LF82_1313]
   Rhea 25593, 25596; KEGG R08165; MetaNetX MNXR104329

115. 2-succinyl-6-hydroxy-2,4-cyclohexadiene 1-carboxylate synthase, EC 4.2.99.20
   2-succinyl-5-enolpyruvyl-6-hydroxy-3-cyclohexene-1-carboxylate -> 2-Succinyl-6-hydroxy-2,4-cyclohexadiene-1-carboxylate + Pyruvate  (cytosol)
   Genes: yfbB [LF82_3047]
   Rhea 25598, 25600; KEGG R08166; MetaNetX MNXR111742

116. O-succinylbenzoate-CoA synthase, EC 4.2.1.113
   2-Succinyl-6-hydroxy-2,4-cyclohexadiene-1-carboxylate -> H2O + O-Succinylbenzoate  (cytosol)
   Genes: menC [LF82_1312]
   Rhea 10196, 10199; KEGG R04031; MetaNetX MNXR108605

117. O-succinylbenzoate-CoA ligase, EC 6.2.1.26
   ATP + Coenzyme A + O-Succinylbenzoate -> AMP + Diphosphate + O-Succinylbenzoyl-CoA  (cytosol)
   Genes: menE [LF82_1314]
   Rhea 17012, 17011; KEGG R04030; MetaNetX MNXR104612

118. 1,4-dihydroxy-2-napthoyl-CoA synthase
   H+ + O-Succinylbenzoyl-CoA -> 1,4-dihydroxy-2-napthoyl-CoA + H2O  (cytosol)
   Genes: menB [LF82_1311]
   MetaNetX MNXR97412

119. 1,4-dihydroxy-2-napthoyl-CoA thioesterase
   1,4-dihydroxy-2-napthoyl-CoA + H2O -> Coenzyme A + 1,4-Dihydroxy-2-naphthoate + H+  (cytosol)
   Genes: ybgC [LF82_2608]
   MetaNetX MNXR97413

120. Naphthoate synthase, EC 4.1.3.36
   O-Succinylbenzoyl-CoA -> Coenzyme A + 1,4-Dihydroxy-2-naphthoate  (cytosol)
   Genes: menB [LF82_1311]
   Rhea 15526, 15528; KEGG R04150; MetaNetX MNXR102012

121. 4-Hydroxy-L-threonine synthase, EC 4.2.3.1
   H2O + O-Phospho-4-hydroxy-L-threonine -> 4-Hydroxy-L-threonine + Phosphate  (cytosol)
   Genes: thrC [LF82_2261]
   Rhea 30659, 30662; KEGG R05086; MetaNetX MNXR95024

122. 4-Hydroxy-L-threonine kinase, EC 2.7.1
   4-Hydroxy-L-threonine + ATP -> ADP + H+ + O-Phospho-4-hydroxy-L-threonine  (cytosol)
   Genes: thrB [LF82_2260]
   Rhea 28788, 28790; MetaNetX MNXR95023

123. Aspartate 1-decarboxylase, EC 4.1.1.15, 4.1.1.11
   L-Aspartate + H+ -> Beta-Alanine + CO2  (cytosol)
   Genes: panD [LF82_1594]
   Rhea 19500, 19499; KEGG R00489; MetaNetX MNXR96077

124. Pantothenate synthase, EC 6.3.2.1
   Beta-Alanine + ATP + (R)-Pantoate -> AMP + H+ + (R)-Pantothenate + Diphosphate  (cytosol)
   Genes: panC [LF82_1593]
   Rhea 10914, 10913; KEGG R02473; MetaNetX MNXR102345

125. Pantothenate kinase, EC 2.7.1.33
   ATP + (R)-Pantothenate -> D-4'-Phosphopantothenate + ADP + H+  (cytosol)
   Genes: coaA [LF82_0330]
   Rhea 16376, 16375; KEGG R03018; MetaNetX MNXR103050

126. Phosphopantothenate-cysteine ligase, EC 6.3.2.5
   D-4'-Phosphopantothenate + CTP + L-Cysteine -> N-((R)-4-Phosphopantothenoyl)-L-cysteine + CMP + H+ + Diphosphate  (cytosol)
   Genes: dfp [LF82_0470]
   Rhea 19399, 19400; KEGG R04231; MetaNetX MNXR103119

127. Phosphopantothenoylcysteine decarboxylase, EC 4.1.1.36
   N-((R)-4-Phosphopantothenoyl)-L-cysteine + H+ -> CO2 + Pantetheine 4'-phosphate  (cytosol)
   Genes: dfp [LF82_0470]
   Rhea 16793, 16796; KEGG R03269; MetaNetX MNXR103098

128. Pantetheine-phosphate adenylyltransferase, EC 2.7.7.3
   ATP + H+ + Pantetheine 4'-phosphate -> Dephospho-CoA + Diphosphate  (cytosol)
   Genes: coad [LF82_0331]
   Rhea 19803, 19802; KEGG R03035; MetaNetX MNXR95892

129. Dephospho-CoA kinase, EC 2.7.1.24
   ATP + Dephospho-CoA -> ADP + Coenzyme A + H+  (cytosol)
   Genes: coae [LF82_0332]
   Rhea 18248, 18245; KEGG R00130; MetaNetX MNXR97762

130. Triphosphoribosyl-dephospho-CoA synthase, EC 2.4.2.52
   ATP + Dephospho-CoA -> 2'-(5''-triphosphoribosyl)-3'-dephospho-CoA + Adenine  (cytosol)
   Genes: citG [LF82_0311]
   Rhea 15119, 15117; KEGG R09675; MetaNetX MNXR104920

131. L-aspartate oxidase
   L-Aspartate + Ubiquinone-8 -> H+ + Iminoaspartate + Ubiquinol-8  (cytosol)
   Genes: nadB [LF82_1433]
   Rhea 28685, 28686; MetaNetX MNXR96091

132. Quinolinate synthase, EC 2.5.1.72
   Dihydroxyacetone phosphate + Iminoaspartate -> 2 H2O + Phosphate + Quinolinate  (cytosol)
   Genes: nadA [LF82_1432]
   Rhea 25889, 25891; KEGG R04292; MetaNetX MNXR103400

133. Nicotinate-nucleotide diphosphorylase (carboxylating), EC 2.4.2.19
   2 H+ + 5-Phospho-alpha-D-ribose 1-diphosphate + Quinolinate -> CO2 + Nicotinate D-ribonucleotide + Diphosphate  (cytosol)
   Genes: nadC [LF82_1434]
   Rhea 12735, 12733; KEGG R03348; MetaNetX MNXR101980

134. Nicotinate-nucleotide dimethylbenzimidazole phosphoribosyltransferase, EC 2.4.2.21
   5,6-Dimethylbenzimidazole + Nicotinate D-ribonucleotide -> N1-(5-Phospho-alpha-D-ribosyl)-5,6-dimethylbenzimidazole + H+ + Nicotinate  (cytosol)
   Genes: cobT [LF82_0336]
   Rhea 11196, 11197; KEGG R04148; MetaNetX MNXR101979

135. Alpha-ribazole 5-phosphate phosphatase, EC 3.1.3.73
   N1-(5-Phospho-alpha-D-ribosyl)-5,6-dimethylbenzimidazole + H2O -> Phosphate + N1-(alpha-D-ribosyl)-5,6-dimethylbenzimidazole  (cytosol)
   Genes: cobC [LF82_0334]
   Rhea 24457, 24456; KEGG R04594; MetaNetX MNXR104116

136. Adenosylcobalamin 5'-phosphate synthase, EC 2.7.8.26
   Adenosine-GDP-cobinamide + N1-(alpha-D-ribosyl)-5,6-dimethylbenzimidazole -> Adenosylcobalamin + GMP + H+  (cytosol)
   Genes: cobS [LF82_0335]
   KEGG R05223; MetaNetX MNXR95469

137. Cob(I)alamin adenosyltransferase, EC 2.5.1.17
   ATP + Cob(I)alamin + H+ <-> Adenosylcobalamin + Inorganic triphosphate  (cytosol)
   Genes: btuR [LF82_0253]
   KEGG R01492; MetaNetX MNXR96476

138. Cobinamide adenyltransferase, EC 2.5.1.17
   ATP + Cobinamide + H+ <-> Adenosyl cobinamide + Inorganic triphosphate  (cytosol)
   Genes: btuR [LF82_0253]
   MetaNetX MNXR96465

139. Adenosyl cobinamide kinase, EC 2.7.1.156
   Adenosyl cobinamide + ATP -> Adenosyl cobinamide phosphate + ADP + H+  (cytosol)
   Genes: cobU [LF82_0337]
   KEGG R05221; MetaNetX MNXR95465

140. Adenosyl cobinamide phosphate guanyltransferase, EC 2.7.7.62
   Adenosyl cobinamide phosphate + GTP + H+ -> Adenosine-GDP-cobinamide + Diphosphate  (cytosol)
   Genes: cobU [LF82_0337]
   Rhea 22712, 22715; KEGG R05222; MetaNetX MNXR95216

141. Adenosylcobalamin phosphate synthase
   N1-(5-Phospho-alpha-D-ribosyl)-5,6-dimethylbenzimidazole + Adenosine-GDP-cobinamide -> Adenosylcobalamin-phosphate + GMP + H+  (cytosol)
   Genes: cobS [LF82_0335]
   MetaNetX MNXR95468

142. Adenosylcobalamin phosphate phosphatase
   Adenosylcobalamin-phosphate [cytosol] + H2O [periplasm] -> Adenosylcobalamin [cytosol] + Phosphate [periplasm]
   Genes: cobC [LF82_0334]
   MetaNetX MNXR95467

143. Nicotinic acid mononucleotide pyrophosphorylase, EC 6.3.4.21
   ATP + H2O + Nicotinate + 5-Phospho-alpha-D-ribose 1-diphosphate -> ADP + Nicotinate D-ribonucleotide + Phosphate + Diphosphate  (cytosol)
   Genes: pncB [LF82_1677]
   Rhea 36164, 36163; KEGG R01724; MetaNetX MNXR101909

144. L-aspartate oxidase
   L-Aspartate + Menaquinone 8 -> H+ + Iminoaspartate + Menaquinol 8  (cytosol)
   Genes: nadB [LF82_1433]
   Rhea 29192, 29193; MetaNetX MNXR96092

145. L-aspartate oxidase, EC 1.5.99
   L-Aspartate + Fumarate -> H+ + Iminoaspartate + Succinate  (cytosol)
   Genes: nadB [LF82_1433]
   Rhea 30043, 30045; MetaNetX MNXR96093

146. L-aspartate oxidase, EC 1.4.3.16
   L-Aspartate + O2 -> Hydrogen peroxide + H+ + Iminoaspartate  (cytosol)
   Genes: nadB [LF82_1433]
   Rhea 25879, 25878; KEGG R00481; MetaNetX MNXR96094

147. Chorismate pyruvate lyase, EC 4.1.3.40
   Chorismate -> 4-Hydroxybenzoate + Pyruvate  (cytosol)
   Genes: ubiC [LF82_2348]
   Rhea 16508, 16505; KEGG R01302; MetaNetX MNXR96711

148. Cyclic pyranopterin monophosphate synthase, EC 4.1.99.18
   GTP + H2O -> Cyclic pyranopterin monophosphate + Diphosphate  (cytosol)
   Genes: moaA [LF82_1365] and moac [LF82_1367]
   MetaNetX MNXR142714

149. 4-amino-2-methyl-5-phosphomethylpyrimidine synthetase
   5-amino-1-(5-phospho-D-ribosyl)imidazole + H2O + Nicotinamide adenine dinucleotide -> 4-Amino-2-methyl-5-phosphomethylpyrimidine + 2 Formate + 3 H+ + Nicotinamide adenine dinucleotide - reduced  (cytosol)
   Genes: thiC [LF82_2246]
   MetaNetX MNXR142626

150. Phosphomethylpyrimidine kinase, EC 2.7.4.7
   4-Amino-2-methyl-5-phosphomethylpyrimidine + ATP -> 2-Methyl-4-amino-5-hydroxymethylpyrimidine diphosphate + ADP  (cytosol)
   Genes: thiD [LF82_2247]
   MetaNetX MNXR143305

151. 2-Methyl-4-amino-5-hydroxymethylpyrimidine diphosphatase
   2-Methyl-4-amino-5-hydroxymethylpyrimidine diphosphate + H2O -> 4-Amino-2-methyl-5-phosphomethylpyrimidine + H+ + Phosphate  (cytosol)
   Genes: cof [LF82_0340] or nudJ [LF82_1536]
   MetaNetX MNXR142616

152. 2,3-dihydroxybenzoylserine hydrolase
   2,3-dihydroxybenzoylserine + H2O -> 2,3-Dihydroxybenzoate + L-Serine  (cytosol)
   MetaNetX MNXR97370

153. 2,3-dihydro-2,3-dihydroxybenzoate dehydrogenase, EC 1.3.1.28
   2,3-Dihydro-2,3-dihydroxybenzoate + Nicotinamide adenine dinucleotide <-> 2,3-Dihydroxybenzoate + H+ + Nicotinamide adenine dinucleotide - reduced  (cytosol)
   Genes: entA [LF82_0563]
   Rhea 23826, 23827; KEGG R01505; MetaNetX MNXR97368

154. 2,3-dihydroxybenzoate adenylate synthase, EC 2.7.7.58
   2,3-Dihydroxybenzoate + ATP + H+ -> (2,3-Dihydroxybenzoyl)adenylate + Diphosphate  (cytosol)
   Genes: entE [LF82_0567]
   Rhea 20231, 20229; KEGG R01504; MetaNetX MNXR97369

155. Enterochelin synthase
   3 (2,3-Dihydroxybenzoyl)adenylate + 3 L-seryl-AMP -> 6 AMP + Enterochelin + 9 H+  (cytosol)
   Genes: entD [LF82_0566]
   Rhea 28566, 28569; MetaNetX MNXR97933

156. (L-seryl)adenylate synthase
   ATP + H+ + L-Serine <-> Diphosphate + L-seryl-AMP  (cytosol)
   Genes: entF [LF82_0568]
   Rhea 28571, 28573; MetaNetX MNXR104332

157. 3,4-Dihydroxy-2-butanone-4-phosphate synthase, EC 4.1.99.12
   D-Ribulose 5-phosphate -> 3,4-dihydroxy-2-butanone 4-phosphate + Formate + H+  (cytosol)
   Genes: ribB [LF82_1878]
   KEGG R07281; MetaNetX MNXR97178

158. Riboflavin synthase, EC 2.5.1.9, 2.5.1.78
   4-(1-D-Ribitylamino)-5-aminouracil + 3,4-dihydroxy-2-butanone 4-phosphate -> 6,7-Dimethyl-8-(1-D-ribityl)lumazine + 2 H2O + Phosphate  (cytosol)
   Genes: ribC [LF82_1879]
   KEGG R04457; MetaNetX MNXR97501

159. Riboflavin synthase, EC 2.5.1.9
   2 6,7-Dimethyl-8-(1-D-ribityl)lumazine -> 4-(1-D-Ribitylamino)-5-aminouracil + Riboflavin  (cytosol)
   Genes: ribE [LF82_1881]
   Rhea 20773, 20774; KEGG R00066; MetaNetX MNXR103430

160. Flavin reductase, EC 1.5.1.41, 1.5.1.30
   H+ + Nicotinamide adenine dinucleotide phosphate - reduced + Riboflavin -> Nicotinamide adenine dinucleotide phosphate + Reduced riboflavin  (cytosol)
   Genes: fre [LF82_0736] or (cysI [LF82_0416] and cysJ [LF82_0417])
   Rhea 19378, 19379; KEGG R05707; MetaNetX MNXR99601

161. Flavin reductase (NAD), EC 1.5.1.41, 1.5.1.36
   H+ + Nicotinamide adenine dinucleotide - reduced + Riboflavin -> Nicotinamide adenine dinucleotide + Reduced riboflavin  (cytosol)
   Genes: fre [LF82_0736]
   Rhea 31458, 31457; KEGG R09750; MetaNetX MNXR99602

162. Riboflavin kinase, EC 2.7.1.26
   ATP + Riboflavin -> ADP + FMN + H+  (cytosol)
   Genes: ribF [LF82_1882]
   Rhea 14360, 14359; KEGG R00549; MetaNetX MNXR103429

163. FMN adenylyltransferase, EC 2.7.7.2
   ATP + FMN + H+ -> Flavin adenine dinucleotide oxidized + Diphosphate  (cytosol)
   Genes: ribF [LF82_1882]
   Rhea 17239, 17240; KEGG R00161; MetaNetX MNXR95501

164. FMN reductase, EC 1.5.1.41, 1.5.1.42, 1.5.1.36, 1.5.1.39, 1.5.1.-
   FMN + H+ + Nicotinamide adenine dinucleotide - reduced -> Reduced FMN + Nicotinamide adenine dinucleotide  (cytosol)
   Genes: ssuE [LF82_2192] or fre [LF82_0736]
   Rhea 21620, 21622; KEGG R05705; MetaNetX MNXR99607

165. FMN reductase, EC 1.5.1.38, 1.5.1.39, 1.5.1.-
   FMN + H+ + Nicotinamide adenine dinucleotide phosphate - reduced -> Reduced FMN + Nicotinamide adenine dinucleotide phosphate  (cytosol)
   Genes: fre [LF82_0736] or ssuE [LF82_2192] or (cysI [LF82_0416] and cysJ [LF82_0417])
   Rhea 21625, 50759; KEGG R05706; MetaNetX MNXR99597

166. 1-Deoxy-D-xylulose kinase, EC 2.7.1
   ATP + 1-deoxy-D-xylulose -> ADP + 1-deoxy-D-xylulose 5-phosphate + H+  (cytosol)
   Genes: xylB [LF82_2454]
   Rhea 27991, 27990; MetaNetX MNXR97832

167. Erythrose 4-phosphate dehydrogenase, EC 1.2.1.72
   D-Erythrose 4-phosphate + H2O + Nicotinamide adenine dinucleotide <-> 4-Phospho-D-erythronate + 2 H+ + Nicotinamide adenine dinucleotide - reduced  (cytosol)
   Genes: epd [LF82_0573] or gapA [LF82_0801]
   Rhea 12058, 12057; KEGG R01825; MetaNetX MNXR97842

168. Erythronate 4-phosphate (4per) dehydrogenase, EC 1.1.1.290
   4-Phospho-D-erythronate + Nicotinamide adenine dinucleotide <-> H+ + Nicotinamide adenine dinucleotide - reduced + 2-Oxo-3-hydroxy-4-phosphobutanoate  (cytosol)
   Genes: pdxB [LF82_1606]
   Rhea 18831, 18830; KEGG R04210; MetaNetX MNXR102495

169. FAD reductase, EC 1.5.1.37, 1.5.1.36, 1.5.1.45
   Flavin adenine dinucleotide oxidized + H+ + Nicotinamide adenine dinucleotide - reduced -> Flavin adenine dinucleotide reduced + Nicotinamide adenine dinucleotide  (cytosol)
   Genes: fre [LF82_0736]
   Rhea 30150, 30149; KEGG R09748; MetaNetX MNXR99215

170. FAD reductase, EC 1.5.1.45, 1.5.1.30
   Flavin adenine dinucleotide oxidized + H+ + Nicotinamide adenine dinucleotide phosphate - reduced -> Flavin adenine dinucleotide reduced + Nicotinamide adenine dinucleotide phosphate  (cytosol)
   Genes: cysI [LF82_0416] and cysJ [LF82_0417]
   Rhea 30154, 30151; KEGG R09520; MetaNetX MNXR99216

171. Glutathione hydralase (periplasmic), EC 3.4.19.13
   Reduced glutathione + H2O -> Cys Gly + L-Glutamate  (periplasm)
   Genes: ggt [LF82_0824]
   Rhea 28809, 28808; KEGG R00494; MetaNetX MNXR100136

172. GTP cyclohydrolase I, EC 3.5.4.16
   GTP + H2O -> 2-Amino-4-hydroxy-6-(erythro-1,2,3-trihydroxypropyl)dihydropteridine triphosphate + Formate + H+  (cytosol)
   Genes: folE [LF82_0725]
   Rhea 17476, 17473; KEGG R00424; MetaNetX MNXR100453

173. 6-carboxy-5,6,7,8-tetrahydropterin synthase, EC 4.1.2.50
   2-Amino-4-hydroxy-6-(erythro-1,2,3-trihydroxypropyl)dihydropteridine triphosphate + H2O -> Acetaldehyde + 6-carboxy-5,6,7,8-tetrahydropterin + H+ + Inorganic triphosphate  (cytosol)
   Genes: sscR [LF82_2179]
   Rhea 27969, 27968; KEGG R09959; MetaNetX MNXR95095

174. 7-deaza-7-carboxyguanine synthase, EC 4.3.99.3
   6-carboxy-5,6,7,8-tetrahydropterin + H+ -> 7-deaza-7-carboxyguanine + Ammonium  (cytosol)
   Rhea 27974, 27976; KEGG R10002; MetaNetX MNXR96522

175. 7-cyano-7-carbaguanine synthase, EC 6.3.4.20
   ATP + 7-deaza-7-carboxyguanine + Ammonium -> ADP + H2O + H+ + Phosphate + 7-cyano-7-carbaguanine  (cytosol)
   Genes: queC [LF82_1805]
   Rhea 27985, 27984; KEGG R09978; MetaNetX MNXR96492

176. 7-cyano-7-deazaguanine reductase, EC 1.7.1.13
   3 H+ + 2 Nicotinamide adenine dinucleotide phosphate - reduced + 7-cyano-7-carbaguanine -> 2 Nicotinamide adenine dinucleotide phosphate + 7-aminomethyl-7-deazaguanine  (cytosol)
   Genes: queF [LF82_1806]
   Rhea 13410, 13411; KEGG R07605; MetaNetX MNXR96521

177. Dihydroneopterin triphosphate 2'-epimerase, EC 5.1.99.
   2-Amino-4-hydroxy-6-(erythro-1,2,3-trihydroxypropyl)dihydropteridine triphosphate <-> Dihydromonapterin-triphosphate  (cytosol)
   Genes: folX [LF82_0729]
   MetaNetX MNXR142300

178. Dihydroneopterin triphosphate pyrophosphatase, EC 3.6.1.67
   2-Amino-4-hydroxy-6-(erythro-1,2,3-trihydroxypropyl)dihydropteridine triphosphate + H2O -> Dihydroneopterin monophosphate + H+ + Diphosphate  (cytosol)
   Genes: mutT [LF82_1429] or nudB [LF82_1529]
   Rhea 25302, 25305; KEGG R04638; MetaNetX MNXR97680

179. Dihydroneopterin monophosphate dephosphorylase, EC 3.6.1.-
   Dihydroneopterin monophosphate + H2O -> Dihydroneopterin + Phosphate  (cytosol)
   Rhea 25308, 25309; KEGG R04621; MetaNetX MNXR126238

180. Dihydroneopterin aldolase reversible, EC 4.1.2.25
   Dihydroneopterin <-> 6-hydroxymethyl dihydropterin + Glycolaldehyde  (cytosol)
   Genes: folB [LF82_0722]
   Rhea 10541, 10540; KEGG R03504; MetaNetX MNXR125603

181. 6-hydroxymethyl-dihydropterin pyrophosphokinase, EC 2.7.6.3
   6-hydroxymethyl dihydropterin + ATP -> 6-hydroxymethyl-dihydropterin pyrophosphate + AMP + H+  (cytosol)
   Genes: folK [LF82_0726]
   Rhea 11413, 11412; KEGG R03503; MetaNetX MNXR100694

182. Dihydroneopterin epimerase
   Dihydroneopterin <-> Dihydromonapterin  (cytosol)
   Genes: folB [LF82_0722]
   MetaNetX MNXR138236

183. Dihydromonapterin reductase
   Dihydromonapterin + H+ + Nicotinamide adenine dinucleotide phosphate - reduced -> Nicotinamide adenine dinucleotide phosphate + Tetrahydromonapterin  (cytosol)
   Genes: folM [LF82_0727]
   MetaNetX MNXR97405

184. GTP cyclohydrolase II (25drapp), EC 3.5.4.25
   GTP + 3 H2O -> 2,5-Diamino-6-(ribosylamino)-4-(3H)-pyrimidinone 5'-phosphate + Formate + 2 H+ + Diphosphate  (cytosol)
   Genes: ribA [LF82_1877]
   Rhea 23707, 23705; KEGG R00425; MetaNetX MNXR100455

185. Diaminohydroxyphosphoribosylaminopryrimidine deaminase (25drapp), EC 3.5.4.26
   2,5-Diamino-6-(ribosylamino)-4-(3H)-pyrimidinone 5'-phosphate + H2O + H+ -> 5-Amino-6-(5'-phosphoribosylamino)uracil + Ammonium  (cytosol)
   Genes: ribD [LF82_1880]
   Rhea 21871, 21869; KEGG R03459; MetaNetX MNXR97435

186. 5-amino-6-(5-phosphoribosylamino)uracil reductase, EC 1.1.1.193
   5-Amino-6-(5'-phosphoribosylamino)uracil + H+ + Nicotinamide adenine dinucleotide phosphate - reduced -> 5-Amino-6-(5'-phosphoribitylamino)uracil + Nicotinamide adenine dinucleotide phosphate  (cytosol)
   Genes: ribD [LF82_1880]
   Rhea 17848, 17846; KEGG R03458; MetaNetX MNXR95898

187. Pyrimidine phosphatase, EC 3.1.3.104, 3.1.3.-
   5-Amino-6-(5'-phosphoribitylamino)uracil + H2O -> 4-(1-D-Ribitylamino)-5-aminouracil + Phosphate  (cytosol)
   Rhea 25197, 25200; KEGG R07280; MetaNetX MNXR96145

188. GTP diphosphokinase, EC 2.7.6.5
   ATP + GTP -> AMP + Guanosine 3'-diphosphate 5'-triphosphate + H+  (cytosol)
   Genes: relA [LF82_1845]
   Rhea 22091, 22089; KEGG R00429; MetaNetX MNXR100457

189. Guanosine-5'-triphosphate,3'-diphosphate diphosphatase, EC 3.6.1.40, 3.6.1.11
   Guanosine 3'-diphosphate 5'-triphosphate + H2O -> H+ + Phosphate + Guanosine 3',5'-bis(diphosphate)  (cytosol)
   Genes: gpp [LF82_0918]
   Rhea 13074, 13073; KEGG R03409; MetaNetX MNXR100099

190. Guanosine-3',5'-bis(diphosphate) 3'-diphosphatase, EC 3.1.7.2
   H2O + Guanosine 3',5'-bis(diphosphate) -> GDP + Diphosphate  (cytosol)
   Genes: spoT [LF82_2165]
   Rhea 14254, 14255; KEGG R00336; MetaNetX MNXR103109

191. Guanosine 3'-diphosphate 5'-triphosphate 3'-diphosphatase, EC 3.1.7.2
   Guanosine 3'-diphosphate 5'-triphosphate + H2O -> GTP + Diphosphate  (cytosol)
   Genes: spoT [LF82_2165]
   Rhea 33058, 33057; MetaNetX MNXR100094

192. Isochorismate synthase, EC 5.4.4.2
   Chorismate <-> Isochorismate  (cytosol)
   Genes: menF [LF82_1315]
   Rhea 18986, 18985; KEGG R01717; MetaNetX MNXR100784

193. Isochorismatase, EC 3.3.2.1
   H2O + Isochorismate -> 2,3-Dihydro-2,3-dihydroxybenzoate + Pyruvate  (cytosol)
   Genes: entB [LF82_0564]
   Rhea 11112, 11115; KEGG R03037; MetaNetX MNXR100785

194. Isochorismate synthase, EC 5.4.4.2
   Chorismate -> Isochorismate  (cytosol)
   Genes: entC [LF82_0565]
   Rhea 18986, 18985; KEGG R01717; MetaNetX MNXR100784

195. Hydroxyethylthiazole kinase, EC 2.7.1.50
   4-Methyl-5-(2-hydroxyethyl)-thiazole + ATP -> 4-Methyl-5-(2-phosphoethyl)-thiazole + ADP + H+  (cytosol)
   Genes: thiM [LF82_2255]
   Rhea 24213, 24215; KEGG R04448; MetaNetX MNXR100611

196. Hydroxymethylpyrimidine kinase (ATP), EC 2.7.1.49
   4-Amino-5-hydroxymethyl-2-methylpyrimidine + ATP -> 4-Amino-2-methyl-5-phosphomethylpyrimidine + ADP + H+  (cytosol)
   Genes: thiD [LF82_2247] or pdxK [LF82_1609]
   MetaNetX MNXR143164

197. Lipoate-ATP adenylate transferase, EC 6.3.1.20, 2.7.7.63
   ATP + Lipoate -> Lipoyl-AMP + Diphosphate  (cytosol)
   Genes: lplA [LF82_1219]
   Rhea 12914, 12915; KEGG R07770; MetaNetX MNXR101081

198. Lipoyl-adenylate protein ligase
   Lipoyl-AMP -> AMP + Lipoate (protein bound)  (cytosol)
   Genes: lplA [LF82_1219]
   MetaNetX MNXR101080

199. Lipoyl(octanoyl) transferase
   H+ + Octanoyl-ACP (n-C8:0ACP) -> Acyl carrier protein + Octanoate (protein bound)  (cytosol)
   Genes: lipB [LF82_1200]
   MetaNetX MNXR101089

200. Malonyl-CoA methyltransferase
   S-Adenosyl-L-methionine + Malonyl CoA -> S-Adenosyl-L-homocysteine + Malonyl-CoA methyl ester  (cytosol)
   Genes: bioC [LF82_0235]
   Rhea 34900, 34899; MetaNetX MNXR101337

201. 3-Oxo-glutaryl-[ACP] methyl ester synthase
   H+ + Malonyl-[acyl-carrier protein] + Malonyl-CoA methyl ester -> CO2 + Coenzyme A + 3-Oxo-glutaryl-[acyl-carrier protein] methyl ester  (cytosol)
   Genes: fabH [LF82_0609]
   MetaNetX MNXR102161

202. 3-Oxo-glutaryl-[ACP] methyl ester reductase
   H+ + Nicotinamide adenine dinucleotide phosphate - reduced + 3-Oxo-glutaryl-[acyl-carrier protein] methyl ester -> 3-Hydroxyglutaryl-[acyl-carrier protein] methyl ester + Nicotinamide adenine dinucleotide phosphate  (cytosol)
   Genes: fabG [LF82_0608]
   MetaNetX MNXR102160

203. 3-Oxo-glutaryl-[ACP] methyl ester dehydratase, EC 4.2.1.59
   3-Hydroxyglutaryl-[acyl-carrier protein] methyl ester -> Enoylglutaryl-[acyl-carrier protein] methyl ester + H2O  (cytosol)
   Genes: fabZ [LF82_0612]
   KEGG R10117; MetaNetX MNXR102159

204. Enoylglutaryl-[ACP] methyl ester reductase, EC 1.3.1.10
   Enoylglutaryl-[acyl-carrier protein] methyl ester + H+ + Nicotinamide adenine dinucleotide phosphate - reduced -> Glutaryl-[acyl-carrier protein] methyl ester + Nicotinamide adenine dinucleotide phosphate  (cytosol)
   Genes: fabi [LF82_0610]
   KEGG R10118; MetaNetX MNXR97906

205. 3-Oxo-pimeloyl-[ACP] methyl ester synthase
   Glutaryl-[acyl-carrier protein] methyl ester + H+ + Malonyl-[acyl-carrier protein] -> Acyl carrier protein + CO2 + 3-Oxo-pimeloyl-[acyl-carrier protein] methyl ester  (cytosol)
   Genes: fabB [LF82_0605]
   MetaNetX MNXR102208

206. 3-Oxo-pimeloyl-[ACP] methyl ester reductase
   H+ + Nicotinamide adenine dinucleotide phosphate - reduced + 3-Oxo-pimeloyl-[acyl-carrier protein] methyl ester -> 3-Hydroxypimeloyl-[acyl-carrier protein] methyl ester + Nicotinamide adenine dinucleotide phosphate  (cytosol)
   Genes: fabG [LF82_0608]
   MetaNetX MNXR102207

207. 3-Oxo-pimeloyl-[ACP] methyl ester dehydratase, EC 4.2.1.59
   3-Hydroxypimeloyl-[acyl-carrier protein] methyl ester -> Enoylpimeloyl-[acyl-carrier protein] methyl ester + H2O  (cytosol)
   Genes: fabZ [LF82_0612]
   KEGG R10121; MetaNetX MNXR102206

208. Enoylpimeloyl-[ACP] methyl ester reductase, EC 1.3.1.10
   Enoylpimeloyl-[acyl-carrier protein] methyl ester + H+ + Nicotinamide adenine dinucleotide phosphate - reduced -> Nicotinamide adenine dinucleotide phosphate + Pimeloyl-[acyl-carrier protein] methyl ester  (cytosol)
   Genes: fabi [LF82_0610]
   KEGG R10122; MetaNetX MNXR97945

209. Pimeloyl-[ACP] methyl ester esterase, EC 3.1.1.85
   H2O + Pimeloyl-[acyl-carrier protein] methyl ester -> Methanol + Pimeloyl-[acyl-carrier protein]  (cytosol)
   Genes: bioH [LF82_0238]
   KEGG R09725; MetaNetX MNXR103041

210. NAD diphosphatase, EC 3.6.1.22, 3.6.1.9
   H2O + Nicotinamide adenine dinucleotide -> AMP + 2 H+ + NMN  (cytosol)
   Genes: nudC [LF82_1530] or ligA [LF82_1196]
   Rhea 11802, 11800; KEGG R00103; MetaNetX MNXR101861

211. Nicotinamide-nucleotide adenylyltransferase, EC 2.7.7.18, 2.7.7.1
   ATP + H+ + NMN -> Nicotinamide adenine dinucleotide + Diphosphate  (cytosol)
   Genes: nadR [LF82_1438] or nadD [LF82_1435]
   Rhea 21361, 21362; KEGG R00137; MetaNetX MNXR95841

212. Nicotinamide-nucleotide amidase, EC 3.5.1.42
   H2O + NMN -> Ammonium + Nicotinate D-ribonucleotide  (cytosol)
   Rhea 12402, 12400; KEGG R02322; MetaNetX MNXR101969

213. NMN nucleosidase, EC 3.2.2.14
   H2O + NMN -> H+ + Nicotinamide + Alpha-D-Ribose 5-phosphate  (cytosol)
   MetaNetX MNXR101971

214. Nicotinamidase, EC 3.5.1.19
   H2O + Nicotinamide -> Nicotinate + Ammonium  (cytosol)
   Genes: pncA [LF82_1676]
   Rhea 14545, 14547; KEGG R01268; MetaNetX MNXR101977

215. NAD kinase, EC 2.7.1.23
   ATP + Nicotinamide adenine dinucleotide -> ADP + H+ + Nicotinamide adenine dinucleotide phosphate  (cytosol)
   Genes: nadK [LF82_1437]
   Rhea 18631, 18632; KEGG R00104; MetaNetX MNXR101882

216. NAD nucleosidase, EC 3.5.1.-, 3.2.2.5, 3.2.2.6
   H2O + Nicotinamide adenine dinucleotide -> ADPribose + H+ + Nicotinamide  (cytosol)
   Rhea 16304, 16302; KEGG R00102; MetaNetX MNXR101888

217. NADP phosphatase, EC 3.1.3.2, 3.1.3.-, 3.1.3.1
   H2O + Nicotinamide adenine dinucleotide phosphate -> Nicotinamide adenine dinucleotide + Phosphate  (cytosol)
   Rhea 28050, 28052; KEGG R00118; MetaNetX MNXR101798

218. 3-methyl-2-oxobutanoate hydroxymethyltransferase, EC 2.1.2.11
   3-Methyl-2-oxobutanoate + H2O + 5,10-Methylenetetrahydrofolate -> 2-Dehydropantoate + 5,6,7,8-Tetrahydrofolate  (cytosol)
   Genes: panB [LF82_1592]
   Rhea 11824, 11827; KEGG R01226; MetaNetX MNXR101702

219. 2-dehydropantoate 2-reductase, EC 1.1.1.169
   2-Dehydropantoate + H+ + Nicotinamide adenine dinucleotide phosphate - reduced -> Nicotinamide adenine dinucleotide phosphate + (R)-Pantoate  (cytosol)
   Genes: panE [LF82_1595] or ilvC [LF82_1103]
   Rhea 16233, 16234; KEGG R02472; MetaNetX MNXR97779

220. GDP diphosphokinase, EC 2.7.6.5
   ATP + GDP -> AMP + H+ + Guanosine 3',5'-bis(diphosphate)  (cytosol)
   Genes: relA [LF82_1845] or spoT [LF82_2165]
   Rhea 28098, 28101; MetaNetX MNXR100088

221. NAD synthase (nh3), EC 6.3.5.1, 6.3.1.5
   ATP + Deamino-NAD+ + Ammonium -> AMP + H+ + Nicotinamide adenine dinucleotide + Diphosphate  (cytosol)
   Genes: nadE [LF82_1436]
   Rhea 21188, 21190; KEGG R00189; MetaNetX MNXR101897

222. Octanoate non-lipoylated apo domain ligase
   ATP + H+ + Octanoate (n-C8:0) -> AMP + Octanoate (protein bound) + Diphosphate  (cytosol)
   Genes: lplA [LF82_1219]
   MetaNetX MNXR102155

223. Tyrosine lyase, EC 4.1.99.19
   S-Adenosyl-L-methionine + Nicotinamide adenine dinucleotide phosphate - reduced + L-Tyrosine -> P-Cresol + 5'-Deoxyadenosine + Dehydroglycine + H+ + L-Methionine + Nicotinamide adenine dinucleotide phosphate  (cytosol)
   Genes: thiG [LF82_2250]
   Rhea 26361, 26363; MetaNetX MNXR104993

224. Thiamine kinase, EC 2.7.1.89
   ATP + Thiamin -> ADP + H+ + Thiamin monophosphate  (cytosol)
   Genes: thiK [LF82_2253]
   MetaNetX MNXR138875

225. Biotin sulfoxide reductase
   D-biotin d-sulfoxide + H+ + Nicotinamide adenine dinucleotide - reduced -> Biotin + H2O + Nicotinamide adenine dinucleotide  (cytosol)
   Genes: bisC [LF82_0240]
   Rhea 30534, 30532; MetaNetX MNXR96325

226. Nmn hydrolysis, EC 3.1.3.5, 3.1.3.-
   H2O + NMN -> Phosphate + N Ribosylnicotinamide  (extracellular space)
   Genes: sscR [LF82_2179]
   Rhea 30816, 30818; KEGG R02323; MetaNetX MNXR101970

227. Ribosylnicotinamide kinase, EC 2.7.1.22
   ATP + N Ribosylnicotinamide -> ADP + H+ + NMN  (cytosol)
   Genes: nadR [LF82_1438]
   Rhea 14018, 14017; KEGG R02324; MetaNetX MNXR104069

228. Biotin sulfoxide reductase, EC 1.-.-.-
   D-biotin d-sulfoxide + H+ + Nicotinamide adenine dinucleotide phosphate - reduced -> Biotin + H2O + Nicotinamide adenine dinucleotide phosphate  (cytosol)
   Genes: bisC [LF82_0240]
   Rhea 30538, 30537; KEGG R10127; MetaNetX MNXR96326